Relations of Homo sapiens POLR2G in Comparative Toxicogenomics Database, through Pathway Commons
This database curates links between chemicals and genes. Its gene-to-gene pairs are inferred by rule, often only because both genes are linked to the same chemical, so the cited papers may not show a direct effect.

POLR2G has its state changed by AQP7 [PMID 11972053, 32406909]; AQP9 [PMID 11972053, 19341753, 32406909]; AS3MT [PMID 28537708, 32406909]; CTSL [PMID 23968587, 32406909]; GSTO1 [PMID 16930657, 32406909]; PNP [PMID 12928150, 19248796, 32406909]; SLCO1B1 [PMID 16479312, 32406909].
POLR2G is affected by (+)-catechin [PMID 24763279]; Arsenic [PMID 25304211]; CD437 [PMID 12958071]; Lactic Acid [PMID 30851411]; Resveratrol [PMID 23557933]; aflatoxin B1 [PMID 27153756]; arsenite(3-) [PMID 32406909]; chloropicrin [PMID 26352163]; cisplatin [PMID 27392435]; copper(II) sulfate [PMID 19549813]; coumestrol [PMID 19167446]; dicrotophos [PMID 28302478]; doxorubicin [PMID 29803840]; sunitinib [PMID 31533062]; testosterone [PMID 33359661]; valproic acid [PMID 25979313].
POLR2G is in a complex with G3BP1.